Reaction: UDP (MNXM1102128) + quercetin 4'-O-beta-D-glucoside (MNXM12838) + H(+) (MNXM1) = UDP-alpha-D-glucose (MNXM1364019) + quercetin (MNXM620)
Mass and charge balanced.

The same reaction in each source database:
- MetaCyc: UDP-alpha-D-glucose + quercetin => quercetin 4'-O-beta-D-glucoside + UDP + H+
- ModelSEED: Quercetin + UDP-GLUCOSE = UDP + quercetin 4'-O-glucoside
- ModelSEED: UDP-glucose + Quercetin = UDP + quercetin 4'-O-glucoside

Names: RXN-10788.c; RXN-10788.c.metaexp.CPD-12575
EC numbers: 2.4.1
Source identifiers: MetaCyc RXN-10788, ModelSEED rxn21124, ModelSEED rxn37030
MetaNetX MNXR143789
